# HNF4G (hepatocyte nuclear factor 4 gamma)

Organism: Homo sapiens
Source: OmniPath curated transcription factor targets

Targets, with the resources that list them (327):
- ACIN1: ENCODE-proximal
- ACOT13: ENCODE-proximal
- ACSL5: ENCODE-proximal
- ACSM3: ENCODE-distal
- ADAMTS3: ENCODE-distal
- ADD2 (adducin 2): ENCODE-distal
- AFAP1L2: ENCODE-distal
- AFP (alpha fetoprotein): CollecTRI, DoRothEA, SIGNOR, TRRUST; PMID 9792724
- AGMAT: ENCODE-proximal
- AGT: CollecTRI, DoRothEA, ENCODE-proximal, GEREDB, ReMap; PMID 10574924
- AHCY: DoRothEA, ENCODE-proximal, ReMap
- AHSG: ENCODE-proximal
- AJUBA: DoRothEA, ENCODE-proximal, ReMap
- AKAP14: ENCODE-distal
- AKR1C4: CollecTRI, DoRothEA, DoRothEA-A, GEREDB, HOCOMOCO, HTRI, HTRIdb, SIGNOR, TFactS, TFe, TRRUST; PMID 11284743, 12220531, 2044952
- ALDH1A2: DoRothEA, ENCODE-distal, ReMap
- ANAPC5: ENCODE-distal
- ANG: ENCODE-proximal
- ANKRD30BL: ENCODE-proximal
- AP4S1: ENCODE-proximal
- APC2: ENCODE-distal
- APOA1 (apolipoprotein A1): ENCODE-proximal
- APOA2: ENCODE-proximal
- APOA4 (apolipoprotein A4): CollecTRI, DoRothEA, DoRothEA-A, ENCODE-proximal, HOCOMOCO, JASPAR, TFe; PMID 12105231
- APOB: ENCODE-proximal
- APOC3: CollecTRI, ENCODE-proximal, GEREDB; PMID 10995777
- APOL4: ENCODE-distal
- APOM: ENCODE-proximal
- ARHGAP45: ENCODE-distal
- ARL4A: ENCODE-distal
- ASH2L: ENCODE-distal
- AURKA: ENCODE-proximal
- BCL2L1: ENCODE-proximal
- BIRC6: ENCODE-distal
- BPIFB2 (BPI fold containing family B member 2): ENCODE-proximal
- BRCA1: ENCODE-distal, ENCODE-proximal
- BSCL2: ENCODE-distal
- BUB1: ENCODE-distal
- C14orf119: ENCODE-proximal
- C6orf47 (chromosome 6 open reading frame 47): ENCODE-proximal
- CA5A: ENCODE-proximal
- CA8: ENCODE-distal
- CARHSP1: ENCODE-proximal
- CARS1: ENCODE-distal
- CBLN3: ENCODE-proximal
- CCDC142 (coiled-coil domain containing 142): ENCODE-proximal
- CCL16: ENCODE-proximal
- CCL20: ENCODE-proximal
- CDC42BPA: ENCODE-distal
- CDS2: ENCODE-distal
- CFAP161: ENCODE-distal
- CFB: ENCODE-proximal
- CHD2: ENCODE-distal
- CIDEB: ENCODE-proximal
- CLASP1: ENCODE-proximal
- CLIC1: ENCODE-proximal
- CLTC (clathrin heavy chain): ENCODE-distal
- CNST: ENCODE-distal
- CPED1: ENCODE-distal
- CPPED1: ENCODE-proximal
- CSAG1: ENCODE-distal
- CSTF1: ENCODE-proximal
- CTAG2: ENCODE-distal
- CTCFL: ENCODE-distal
- CTDSP1: DoRothEA, ENCODE-proximal, ReMap
- CTSA: ENCODE-proximal
- CTSH: ENCODE-distal
- CXADR (CXADR cell adhesion molecule): ENCODE-distal
- CYP2D6: CollecTRI, DoRothEA, HOCOMOCO, JASPAR, TRRUST; PMID 11752221
- DCAF11: ENCODE-proximal
- DDAH2: ENCODE-proximal
- DHRS1 (dehydrogenase/reductase 1): ENCODE-proximal
- DHRS2: ENCODE-proximal
- DIDO1: ENCODE-proximal
- DNAH14: ENCODE-distal
- DSCR4: ENCODE-distal
- DSCR8 (Down syndrome critical region 8): ENCODE-distal
- DYNC1H1: ENCODE-distal
- EBI3: ENCODE-distal
- EEF1B2: ENCODE-proximal
- EFNA1: DoRothEA, ENCODE-proximal, ReMap
- EGLN3: ENCODE-distal
- EIF3B: ENCODE-distal
- EIF6: ENCODE-proximal
- EMC9 (ER membrane protein complex subunit 9): ENCODE-proximal
- EPB41L2: DoRothEA, ENCODE-distal, ReMap
- ERCC4: ENCODE-proximal
- ETV4: DoRothEA, ENCODE-proximal, ReMap
- EZH2: ENCODE-distal
- FABP1: ENCODE-proximal
- FAXDC2: ENCODE-distal
- FBXO31: ENCODE-proximal
- FDFT1: ENCODE-distal
- FGD5: ENCODE-distal
- FGFR2: DoRothEA, ENCODE-distal, ReMap
- FOXA1 (forkhead box A1): ENCODE-proximal
- FTH1: ENCODE-proximal
- FZD2: ENCODE-distal
- GAGE1: ENCODE-distal
- GAGE12F: ENCODE-distal
- GAGE2C: ENCODE-distal
- GAGE2D: ENCODE-distal
- GAGE4: ENCODE-distal
- GATA1: ENCODE-distal
- GFM2: ENCODE-distal
- GMPR2: ENCODE-proximal
- GOLPH3L: ENCODE-distal
- GPANK1: ENCODE-proximal
- GPRC5C: ENCODE-proximal
- GTF2H2: ENCODE-distal
- GTPBP2: ENCODE-distal
- GTSF1 (gametocyte specific factor 1): ENCODE-distal
- H1-1: ENCODE-distal
- H1-3: ENCODE-distal
- H1-6: ENCODE-distal
- H2AC6: ENCODE-distal
- H2AC8: ENCODE-distal
- H2BC18: ENCODE-distal
- H2BC21: ENCODE-distal
- H2BC5: ENCODE-distal
- H2BC6: ENCODE-distal
- H3C3: ENCODE-distal
- H4C9: ENCODE-distal
- HAAO: ENCODE-proximal
- HAS2: CollecTRI, ExTRI, GOA, SIGNOR; PMID 23896584
- HBA1: ENCODE-distal
- HBZ: ENCODE-distal
- HCFC1: ENCODE-distal
- HDAC1: ENCODE-distal
- HECTD1: ENCODE-proximal
- HEMGN: ENCODE-distal
- HEPH: ENCODE-distal
- HNF1A: CollecTRI, DoRothEA, ENCODE-proximal, GEREDB, HOCOMOCO, JASPAR, KEGG, ReMap; PMID 10331424
- HNF4A: ENCODE-proximal, KEGG
- HNMT: ENCODE-proximal
- HNRNPA3: ENCODE-distal
- HOXB9 (homeobox B9): ENCODE-distal
- HSPD1: ENCODE-proximal
- HSPE1: ENCODE-proximal
- ICAM4: ENCODE-distal
- ICAM5: ENCODE-distal
- ID1: ENCODE-proximal
- IL2RG: ENCODE-distal
- IPO4: ENCODE-proximal
- IPO5: ENCODE-distal
- IST1 (IST1 factor associated with ESCRT-III): ENCODE-proximal
- ITGB1BP1: ENCODE-distal
- ITPRID2: ENCODE-distal
- KCTD20 (potassium channel tetramerization domain containing 20): ENCODE-distal
- KDM5B: ENCODE-distal
- KHDC4: ENCODE-distal
- KHNYN: ENCODE-proximal
- KPNB1: ENCODE-distal
- KRT1: ENCODE-distal
- KRT5 (keratin 5): ENCODE-distal
- KRT6A (keratin 6A): ENCODE-distal
- KRT6C: ENCODE-distal
- KRT75 (keratin 75): ENCODE-distal
- LAMA5: DoRothEA, ENCODE-proximal, ReMap
- LBX2: ENCODE-proximal
- LIME1: ENCODE-proximal
- LRG1: ENCODE-distal
- LRPPRC: ENCODE-distal
- LTB4R: ENCODE-proximal
- LTB4R2: ENCODE-proximal
- LUZP4: ENCODE-distal
- MAGEA12: ENCODE-distal
- MAGEA2B: ENCODE-distal
- MAGEA3 (MAGE family member A3): ENCODE-distal
- MAGEB1: ENCODE-distal
- MAGEB2 (MAGE family member B2): ENCODE-distal
- MEIOB: ENCODE-distal
- MGME1: ENCODE-proximal
- MIA2: ENCODE-proximal
- MIDN: DoRothEA, ENCODE-proximal, ReMap
- MIR1915HG: ENCODE-proximal
- MSH5: ENCODE-proximal
- MTF2 (metal response element binding transcription factor 2): ENCODE-distal
- MYB: ENCODE-distal
- MYEOV (myeloma overexpressed): ENCODE-distal
- NCKAP1: ENCODE-distal
- NDC1: ENCODE-distal
- NDUFS1: ENCODE-proximal
- NEDD8: ENCODE-proximal
- NEURL2: ENCODE-proximal
- NFATC3: ENCODE-proximal
- NFE2: ENCODE-distal
- NFE2L2: ENCODE-proximal
- NFKBIA: ENCODE-proximal
- NHERF1: ENCODE-proximal
- NHSL3: ENCODE-distal
- NMU: ENCODE-distal
- NOL4L: DoRothEA, ENCODE-proximal, ReMap
- NOP53: ENCODE-distal
- NOP9: ENCODE-proximal
- NOTCH3: ENCODE-distal
- NR0B2: ENCODE-proximal
- NR1D1: ENCODE-proximal
- NSD2: DoRothEA, ENCODE-distal, ReMap
- NSMAF: ENCODE-distal
- NUDT3: ENCODE-distal
- NUP153: ENCODE-distal
- NUP214: ENCODE-distal
- OPA1: ENCODE-distal
- OSBPL10: DoRothEA, ENCODE-distal, ReMap
- PABPN1: ENCODE-proximal
- PAGE1: ENCODE-distal
- PCK1 (phosphoenolpyruvate carboxykinase 1): DoRothEA, ENCODE-proximal, ReMap
- PCK2: ENCODE-proximal
- PDIK1L: ENCODE-distal
- PECR: DoRothEA, ENCODE-proximal, ReMap
- PEX13 (peroxisomal biogenesis factor 13): ENCODE-proximal
- PGM2 (phosphoglucomutase 2): ENCODE-distal
- PIK3CG: ENCODE-distal
- PIM1: ENCODE-distal
- PKLR (pyruvate kinase L/R): ENCODE-distal
- PNN: ENCODE-proximal
- POLR2B: ENCODE-distal
- POR: DoRothEA, ENCODE-proximal, ReMap
- PPIP5K2: ENCODE-distal
- PPP2R5C (protein phosphatase 2 regulatory subunit B'gamma): ENCODE-distal
- PRKAR2B (protein kinase cAMP-dependent type II regulatory subunit beta): ENCODE-distal
- PRKCB: ENCODE-distal
- PRM1: ENCODE-proximal
- PRM2: ENCODE-proximal
- PRM3: ENCODE-proximal
- PRPF40A: ENCODE-distal
- PRRC1: ENCODE-distal
- PSMD1: ENCODE-proximal
- PSME1: ENCODE-distal, ENCODE-proximal
- PSME2: ENCODE-proximal
- PSMG2: ENCODE-distal
- PUS10: ENCODE-proximal
- RAB17: ENCODE-proximal
- RAB37: ENCODE-proximal
- RASA4: ENCODE-distal
- RBM39: ENCODE-proximal
- RECQL5: ENCODE-distal
- RHAG: ENCODE-distal
- RHD: ENCODE-distal
- RHOXF2: ENCODE-distal
- RHOXF2B: ENCODE-distal
- RIF1: ENCODE-distal
- RIPOR3: ENCODE-distal
- RNASE4: ENCODE-proximal
- RND2: ENCODE-distal
- RNF31: ENCODE-proximal
- RPL13A: ENCODE-distal
- SAMHD1: DoRothEA, ENCODE-proximal, ReMap
- SAMSN1: ENCODE-distal
- SBK1: ENCODE-distal
- SCAP: ENCODE-distal
- SDC4: ENCODE-proximal
- SDCBP2: ENCODE-proximal
- SDE2: ENCODE-distal
- SEBOX: ENCODE-proximal
- SEC16A: ENCODE-distal
- SEC23A: ENCODE-proximal
- SECTM1: DoRothEA, ENCODE-proximal, ReMap
- SELENOP: DoRothEA, ENCODE-proximal, HOCOMOCO, JASPAR, ReMap
- SEPTIN9: DoRothEA, ENCODE-proximal, ReMap
- SERHL2: ENCODE-distal
- SERPINA1: DoRothEA, ENCODE-distal, ENCODE-proximal, TFe
- SKP1: ENCODE-distal
- SLC13A3: DoRothEA, ENCODE-distal, ReMap
- SLC16A3: DoRothEA, ENCODE-proximal, ReMap
- SLC2A4RG: ENCODE-proximal
- SLC40A1: ENCODE-distal
- SLC4A1: ENCODE-distal
- SLC7A5P2: ENCODE-proximal
- SLCO2B1: DoRothEA, ENCODE-proximal, HOCOMOCO, JASPAR, ReMap
- SMYD3: ENCODE-distal
- SNX5: ENCODE-proximal
- SOCS2: ENCODE-distal
- SP5 (Sp5 transcription factor): ENCODE-proximal
- SPN: ENCODE-distal
- SRC: DoRothEA, ENCODE-proximal, ReMap
- SRCAP: ENCODE-distal
- SRP54: ENCODE-proximal
- SRPK2: ENCODE-distal
- SRRM1: ENCODE-distal
- ST6GALNAC1: ENCODE-distal
- STAR: ENCODE-distal
- STAT5A: ENCODE-distal
- STAT5B: ENCODE-distal
- STRIP2: ENCODE-distal
- STRN3: ENCODE-proximal
- SULT2A1: ENCODE-distal
- TCEA2: DoRothEA, ENCODE-proximal, ReMap
- TDP2: ENCODE-proximal
- TEX15: ENCODE-distal
- TINF2 (TERF1 interacting nuclear factor 2): ENCODE-proximal
- TKTL1: ENCODE-distal
- TLCD3B (TLC domain containing 3B): ENCODE-distal
- TM9SF1: ENCODE-proximal
- TMBIM1: ENCODE-proximal
- TMEM169: ENCODE-proximal
- TMEM37: ARACNe-GTEx, DoRothEA, ENCODE-proximal, ReMap
- TNFSF11: ENCODE-distal
- TP53BP2: ENCODE-distal
- TRAPPC6B: ENCODE-proximal
- TRMT1L: ENCODE-distal
- TSPO: ENCODE-distal
- TTC31: ENCODE-proximal
- TXNDC11: DoRothEA, ENCODE-proximal, ReMap
- UBAC1: ENCODE-distal
- UBAP2L: ENCODE-distal
- UBASH3A: ENCODE-distal
- UBR4: ENCODE-distal
- USP15: ENCODE-distal
- USP20: ENCODE-distal
- USP9X (ubiquitin specific peptidase 9 X-linked): ENCODE-distal
- VAMP5: DoRothEA, ENCODE-proximal, HOCOMOCO, ReMap
- VAT1L: ENCODE-distal
- VCX: ENCODE-distal
- VCX3B: ENCODE-distal
- VIL1: ENCODE-proximal
- VTN (vitronectin): ENCODE-proximal
- VWDE: ENCODE-distal
- WDTC1: ENCODE-distal
- ZFP36L2: DoRothEA, ENCODE-proximal, ReMap
- ZMYND8 (zinc finger MYND-type containing 8): DoRothEA, ENCODE-proximal, ReMap
- ZNF175: ENCODE-distal
- ZNF219: ENCODE-proximal
- ZNF460: ENCODE-distal
- ZNF587: ENCODE-distal
- ZNF805: ENCODE-distal
